Reaction: ATP + L-Glutamate + 3-Chloro-L-alanine <-> ADP + Phosphate + L-gamma-Glutamyl-3-chloro-L-alanine (SABIO-RK)

Escherichia coli: glutamate---cysteine ligase (EC 6.3.2.2), gshA (P0A6W9), gshA (P0A6X0), gshA (Q8X900). Source: Escherichia coli gamma-Glutamylcysteine Synthetase (PMID 11675389).
  - 3-Chloro-L-alanine + L-Glutamate + ATP => ADP + Phosphate + L-gamma-Glutamyl-3-chloro-L-alanine; cofactor Mn2+; recombinant; pH 8.2, 37 °C; concentration(L-Glutamate) 0.025 M, concentration(Mn2+) 0.01 M, Km(3-Chloro-L-alanine) 3.1e-05 ± 1e-06 M, concentration(ATP) 0.01 M, Vmax 63.89 ± 0.8333 mol s^-1 g^-1
Escherichia coli: glutamate---cysteine ligase (EC 6.3.2.2), gshA (Q8X900), gshA (P0A6W9), gshA (P0A6X0). Source: Escherichia coli gamma-Glutamylcysteine Synthetase (PMID 11675389).
  - L-Glutamate + 3-Chloro-L-alanine + ATP => L-gamma-Glutamyl-3-chloro-L-alanine + Phosphate + ADP; cofactor Mg2+; recombinant; pH 8.2, 37 °C; concentration(Mg2+) 0.025 M, Vmax 866.7 ± 58.33 mol s^-1 g^-1, concentration(ATP) 0.01 M, Km(3-Chloro-L-alanine) 0.00017 ± 4e-05 M, concentration(L-Glutamate) 0.025 M